Follicular dendritic cell secreted protein FDC-SP controls IgA production. (mouse)
GO-CAM causal activity model. Organism: Mus musculus.
Gene products: Fdcsp

Activities:
1. activity of Fdcsp [PMID 24399151]
   part of: mucosal immune response (occurs in respiratory system mucosa) [PMID 24399151]
2. activity of Fdcsp [PMID 24399151]
   part of: mucosal immune response (occurs in saliva) [PMID 24399151]
3. activity of Fdcsp [PMID 24399151]
   part of: negative regulation of isotype switching to IgA isotypes (occurs in B cell) [PMID 24399151]
4. activity of Fdcsp [PMID 24399151]
   part of: negative regulation of isotype switching to IgA isotypes (occurs in B cell) [PMID 24399151]
5. activity of Fdcsp [PMID 24399151]
   part of: mucosal immune response (occurs in respiratory system mucosa) [PMID 24399151]
6. activity of Fdcsp [PMID 24399151]
   part of: mucosal immune response (occurs in gut mucosa) [PMID 24399151]
7. activity of Fdcsp [PMID 24399151]
   part of: mucosal immune response (occurs in saliva) [PMID 24399151]
8. activity of Fdcsp [PMID 24399151]
   part of: mucosal immune response (occurs in gut mucosa) [PMID 24399151]